MNXR207067: reaction in the MetaNetX namespace

Reaction: all-trans-undecaprenyl diphosphate + H2O = Undecaprenyl phosphate + phosphate
Mass and charge balanced.
Compounds:
- all-trans-undecaprenyl diphosphate (MNXM1364681; chebi:57995), C55H89O7P2, charge -3, SMILES CC(C)=CCC/C(C)=C/CC/C(C)=C/CC/C(C)=C/CC/C(C)=C/CC/C(C)=C/CC/C(C)=C/CC/C(C)=C/CC/C(C)=C/CC/C(C)=C/CC/C(C)=C/COP(=O)([O-])OP(=O)([O-])[O-]
- H2O (WATER; mnx:WATER), H2O, charge 0, SMILES [H]O[H]
- Undecaprenyl phosphate (MNXM733031; biggM:udcpp), C55H90O4P, charge -1, SMILES CC(C)=CCCC(C)=CCCC(C)=CCCC(C)=CCCC(C)=CCCC(C)=CCCC(C)=CCCC(C)=CCCC(C)=CCCC(C)=CCCC(C)=CCOP(=O)([O-])O
- phosphate (MNXM9; chebi:43474), HO4P, charge -2, SMILES [H]OP(=O)([O-])[O-]

The same reaction in each source database:
- VMH UDCPDP: Water + Undecaprenyl diphosphate => h + hydrogenphosphate + Undecaprenyl phosphate
